Curated chemical-gene interactions, Comparative Toxicogenomics Database
Organism: organism not stated

The compound results in decreased activity of protein:
- TBXA2R (PMID 16386349)

Interactions in context:
- the compound binds to and affects the activity of TBXA2R protein (PMID 22565502)
- the compound binds to and results in decreased activity of TBXA2R protein (PMID 15834289, 17562850, 20228412)

Compound: SQ 29548 (MeSH C045749)
